Pathway figure: Lipids in The Control of Autophagy
Paper: The Role of Lipids in The Control of Autophagy. Claudia Dall’Armi, et al. Curr Biol. ;23(1):R33-R45. PMC3587843, F4
Automatic matches of the figure's words to Homo sapiens gene names (unchecked): PC, PLD1, PI3, PIKFYVE
Automatic matches of the figure's words to Mus musculus gene names (unchecked): pc, Pld1, Pikfyve

Caption: mTORC1 modulates cell response (cell growth and proliferation) to nutrients and is a key suppressor of autophagy. An adequate level of amino acids, glucose and growth factors is required for its activation (black arrows). Lipids (green) and lipid enzymes (yellow) play a major role in mediating the regulation of mTORC1. In the presence of nutrients and mitogens, class I PI3K product PI(3,4,5)P3 indirectly activates mTORC1, however, in absence of nutrients (purple arrows) mTORC1 signaling is shut down and several lipids (e.g., PI3P, PA, DAG, SPH-1-P) act as positive modulators of autophagy. Specifically, SPH-1-P produced by SK1 contributes to mTORC1 inhibition, whereas PI3P, PA and DAG produced by Class III PI3K, PLD1 and PAP, respectively, act downstream (or independently) of mTORC1 and mediate signaling and membrane remodelling to support autophagy activation. Both PI3P and PA have an antagonistic role on mTORC1 regulation: amino acid re-addition after nutrient withdrawal (light purple lane) stimulates PI3P production and activation of PLD1. Locally synthesized PA, binds directly to mTORC1 and contributes to its recruitment back to the lysosomes and recovery of the signaling. Under normal growth conditions (black lane), ceramide upregulation activates autophagy through the downregulation of nutrient (amino acids, glucose) transporters and inhibition of upstream mTORC1 signaling (Akt/PKB). The product of lipid kinase PIKfyve, PI(3,5)P2, binds to mTORC1 and participates to its reactivation in presence of insulin (pink lane) and amino-acids re-addition (light purple lane).
